Flumethasone
Homo sapiens, Comparative Toxicogenomics Database, MeSH D005443

Flumethasone results in increased activity of protein:
- NR3C1, NR3C2 (PMID 15362971)
